Pathway figure: Glioblastoma radiosensitisation by inhibiting FGFR1 and PLCG signalling ()
Paper: Uncovering the influence of the FGFR1 pathway on glioblastoma radiosensitivity. Karen K. Sayal, et al. Ann Transl Med. 2016 Dec;4(24):538. PMC5233509, F1
Possible Homo sapiens genes, matched automatically to the figure's text: FGF8, FGF6, FGF7, FGF4, FGF18, FGF9, FGF5, FGF23, FGF10, FGF11, FGF17, FGF16, HIF1A, PLCG2, PLCG1, FGFR1, FGF22, FGF19, FGF1, FGF21, FGF12, FGF13, ARNT, FGF20, FGF2, FGF3, FGF14

Caption: A schematic representation of glioblastoma radiosensitisation by inhibiting FGFR1 and PLCγ signalling (). FGF, fibroblast growth factor.
